KRT37 (keratin 37)
Signalling relations curated in SPIKE. Organism: Homo sapiens.

Interacts with: ELF3 (Y2H) [PMID 17145710, 17353931]; YWHAG (Y2H) [PMID 17145710]